EC 2.1.1.197: malonyl-[acyl-carrier protein] O-methyltransferase (BRENDA)
Reaction: S-adenosyl-L-methionine + malonyl-[acyl-carrier protein] = S-adenosyl-L-homocysteine + malonyl-[acyl-carrier protein] methyl ester
Class: Transferases > Transferring one-carbon groups > Methyltransferases
Synonyms: BioC, S-adenosyl-L-methionine-dependent methyltransferase, SAM-dependent methyltransferase
MetaCyc pathways: 8-amino-7-oxononanoate biosynthesis I

Protein:
- Pantoea agglomerans, Escherichia coli, Escherichia coli K-12 [Wu 1997, Cleary 1972, Del Campillo-Campbell 1967]
- gene bioC; Escherichia coli [Lin 2010]
- bioC (P12999); Escherichia coli [Otsuka 1988]
- Q731I1; Bacillus cereus, Bacillus cereus ATCC 10987 [Lin 2012]

Natural substrates and products:
- S-adenosyl-L-methionine + malonyl-[acyl-carrier protein] -> S-adenosyl-L-homocysteine + malonyl-[acyl-carrier protein] methyl ester; Bacillus cereus, Bacillus cereus ATCC 10987 [Lin 2012]
- S-adenosyl-L-methionine + malonyl-CoA -> S-adenosyl-L-homocysteine + malonyl-CoA methyl ester (product: the methyl ester moiety is essential for chain elongation); Escherichia coli [Lin 2010]

Substrates and products:
- holo-[acyl-carrier protein], acetyl-[acyl-carrier protein], succinyl-[acyl-carrier protein], and glutaryl-[acyl-carrier protein] are no substrates; Bacillus cereus, Bacillus cereus ATCC 10987 [Lin 2012]
- S-adenosyl-L-methionine + malonyl-[acyl-carrier protein] -> S-adenosyl-L-homocysteine + malonyl-[acyl-carrier protein] methyl ester (acyl-carrier protein from Escherichia coli); Bacillus cereus, Bacillus cereus ATCC 10987 [Lin 2012]
- S-adenosyl-L-methionine + malonyl-CoA -> S-adenosyl-L-homocysteine + malonyl-CoA methyl ester; Escherichia coli, Bacillus cereus, Bacillus cereus ATCC 10987 [Lin 2010, Lin 2012]

Cofactors:
- S-adenosyl-L-methionine; Escherichia coli [Lin 2010]

Metals and ions:
- addition of metal ions neither enhances nor reduces the activity; Bacillus cereus [Lin 2012]

Inhibitors (-):
- not inhibitory: 5'-deoxyadenosine, methylthioadenosine, adenosine, L-homocysteine; Bacillus cereus [Lin 2012]
- S-adenosyl-L-homocysteine (product inhibition); Bacillus cereus [Lin 2012]
- sinefungin (0.1 micromol, 60% reduction of activity); Bacillus cereus [Lin 2012]

KM:
- 0.00108 mM for malonyl-[acyl-carrier protein] (pH 7, 37°C); Bacillus cereus [Lin 2012]
- 0.0019 mM for S-adenosyl-L-methionine (pH 7, 37°C, cosubstrate malonyl-[acyl-carrier protein]); Bacillus cereus [Lin 2012]

kcat:
- 173 s-1 for S-adenosyl-L-methionine (pH 7, 37°C, cosubstrate malonyl-[acyl-carrier protein]); Bacillus cereus [Lin 2012]
- 225 s-1 for malonyl-[acyl-carrier protein] (pH 7, 37°C); Bacillus cereus [Lin 2012]

kcat/KM:
- 20830 mM-1 s-1 for S-adenosyl-L-methionine (pH 7, 37°C, cosubstrate malonyl-[acyl-carrier protein]); Bacillus cereus [Lin 2012]
- 91050 mM-1 s-1 for malonyl-[acyl-carrier protein] (pH 7, 37°C); Bacillus cereus [Lin 2012]

Function:
- malfunction (the DELTAbioC deletion mutant is only able to grow in biotin supplemented medium. Also supplementation with pimelic acid, and putative intermediates in the pathway, the enoyl, 3-keto and 3-hydroxy derivatives of the monomethyl ester of glutarate and the 3-keto and 3-hydroxy derivatives of the monomethyl ester of pimelate, allow growth of the mutant strain in the absence of biotin, but the 2-keto, 2-hydroxy and 4-keto derivatives, as well as monomethyl esters of C4, C6, C8, C9 and C11 dicarboxylates, do not, overview); Escherichia coli [Lin 2010]
- metabolism (the pimeloyl moiety of biotin is synthesized by a modified fatty acid synthetic pathway in which the omega-carboxyl group of a malonyl-thioester is methylated by BioC which allows recognition of this atypical substrate by the fatty acid synthetic enzymes. The malonyl-thioester methyl ester enters fatty acid synthesis as the primer and undergoes two reiterations of the fatty acid elongation cycle to give pimeloyl-acyl carrier protein methyl ester which is hydrolyzed to pimeloyl-ACP and methanol by BioH); Escherichia coli [Lin 2010]
- physiological function (deletion and complementation analysis of the biotin gene cluster. Mutants in BioC are blocked early in the biosynthetic pathway and complement mutants in bioA, bioB, and bioD); Escherichia coli [Cleary 1972]
- physiological function (in biotin synthesis, the pimeloyl moiety is synthesized by a modified fatty acid synthetic pathway in which the omega-carboxyl group of a malonyl-thioester is methylated by BioC, which allows recognition of this atypical substrate by the fatty acid synthetic enzymes. The malonyl-thioester methyl ester enters fatty acid synthesis as the primer and undergoes two reiterations of the fatty acid elongation cycle to give pimeloyl-acyl carrier protein methyl ester. Supplementation of biotin-free medium with any of malonic, glutaric and pimelic acid monomethyl ester allows for acyl-ACP-synthetase-dependent growth of the bioC deletion strain); Escherichia coli [Lin 2010]
- physiological function (the role of BioC is to convert the free carboxyl group of a malonylthioester to its methyl ester by transfer of a methyl group from SAM. Methylation both cancels the charge of the carboxyl group and provides a methyl carbon to mimic the methyl ends of normal fatty acyl chains); Escherichia coli [Lin 2010]

Expression:
- the biotin operon contains the five biotin operon genes, bioA, B, F, C, and D, and an open reading frame of unknown function. The operon is negatively regulated and divergently transcribed from a control region between the bioA and bioB genes; Escherichia coli [Otsuka 1988]

Variants:
- complementation of Escherichia coli mutant lacking the biotin operon by Erwinia herbicola biotin operon; Pantoea agglomerans [Wu 1997]
- complementational analysis of biotin-requiring mutants. Biotin biosynthesis is controlled by a closely linked cluster of at least four genes mediating different steps in the process; Escherichia coli K-12 [Del Campillo-Campbell 1967]
- construction of the DELTAbioC deletion mutant, that is only able to grow in biotin and derivative supplemented medium. Escherichia coli strain ER90 DELTAbioF bioC bioD carries an insertion-deletion mutation within bioF that also inactivates the downstream genes, bioC and bioD, by transcriptional polarity; Escherichia coli [Lin 2010]
- deletion and complementation analysis of the biotin gene cluster. Mutants in BioC are blocked early in the biosynthetic pathway and complement mutants in bioA, bioB, and bioD; Escherichia coli [Cleary 1972]

Subunits:
- x * 28322, calculated; Escherichia coli [Otsuka 1988]

Molecular weight:
- 28322 Da (x * 28322, calculated); Escherichia coli [Otsuka 1988]

pH optimum:
- 7; Bacillus cereus [Lin 2012]

pH range:
- 5-7.5 (less than 50% of maximal activity above and below); Bacillus cereus [Lin 2012]

pI:
- 9.4 (calculated); Escherichia coli [Otsuka 1988]

Cloning:
- expressed in Escherichia coli; Bacillus cereus [Lin 2012]
- functional expression in Escherichia coli; Pantoea agglomerans [Wu 1997]

Names used:
- BioC; Pantoea agglomerans, Escherichia coli [Wu 1997, Lin 2010]
- S-adenosyl-L-methionine-dependent methyltransferase; Escherichia coli [Lin 2010]
- SAM-dependent methyltransferase; Escherichia coli [Lin 2010]

References:
[Wu 1997] Wu, C.H.; Bao, Y.Y.; Shao, C.P.; Shiuan, D. Molecular cloning and nucleotide sequencing of bioF (7-keto-8-amino pelargonic acid synthetase), bioC and bioD (dethiobiotin synthetase) genes of Erwinia herbicola (1997), Biochem. Mol. Biol. Int., 41, 311-315.
[Otsuka 1988] Otsuka, A.J.; Buoncristiani, M.R.; Howard, P.K.; Flamm, J.; Johnson, C.; Yamamoto, R.; Uchida, K.; Cook, C.; Ruppert, J.; Matsuzaki, J. The Escherichia coli biotin biosynthetic enzyme sequences predicted from the nucleotide sequence of the bio operon (1988), J. Biol. Chem., 263, 19577-19585.
[Cleary 1972] Cleary, P.P.; Campbell, A. Deletion and complementation analysis of biotin gene cluster of Escherichia coli (1972), J. Bacteriol., 112, 830-839.
[Del Campillo-Campbell 1967] Del Campillo-Campbell, A.; Kayajanian, G.; Campbell, A.; Adhya, S. Biotin-requiring mutants of Escherichia coli K-12 (1967), J. Bacteriol., 94, 2065-2066.
[Lin 2010] Lin, S.; Hanson, R.E.; Cronan, J.E. Biotin synthesis begins by hijacking the fatty acid synthetic pathway (2010), Nat. Chem. Biol., 6, 682-688.
[Lin 2012] Lin, S.; Cronan, J.E. The BioC O-methyltransferase catalyzes methyl esterification of malonyl-acyl carrier protein, an essential step in biotin synthesis (2012), J. Biol. Chem., 287, 37010-37020.